Exosomes in liver pathology
Exosomes in liver pathology. Keisaku Sato, et al. J Hepatol. ;65(1):213-221. PMC4912847, F1

The pathway of miRNA synthesis and its function (top). In the nucleus, miRNAs are transcribed from DNA forming a primary transcript, pri-miRNA. The RNase III enzyme DROSHA cleaves pri-miRNA to produce a precursor, pre-miRNA that is transported to the cytoplasm through a nuclear export protein Exportin-5. In the cytoplasm, pre-miRNAs are cleaved by DICER to form a miRNA duplex. In general, only one strand of the miRNA duplex is used as the mature miRNA while the other strand is degraded because of less stability. Mature miRNA binds to the 3′UTR of target mRNA and is loaded into RNA-induced silencing complex (RISC). As a result, this complex inhibits the process of mRNA translation or enhances mRNA degradation leading to translational suppression.Contents of exosomes (bottom). Typical exosomes contain various cargoes including pre-miRNAs, mature miRNAs, and mRNAs as well as membrane marker proteins, endosome-associated (MVB-derived) proteins, and heat shock proteins (chaperones).

Possible Homo sapiens genes, matched automatically to the figure's text: DROSHA, CD53, CD63, CD81, CD82
Possible Mus musculus genes, matched automatically to the figure's text: Drosha, Cd53, Cd63, Cd81, Cd82
